LRRCC1 (Homo sapiens): relations recorded in Comparative Toxicogenomics Database

LRRCC1 is affected by (-)-epigallocatechin 3-gallate [PMID 22079256]; 2,3,7,8-tetrachlorodibenzodioxine [PMID 21632981]; 2-methylcholine [PMID 21179406]; Aflatoxin B2 alpha [PMID 30157460]; Arsenic [PMID 25304211]; N(alpha)-methyl-L-tryptophan [PMID 31054353]; Vincristine [PMID 23649840]; all-trans-retinoic acid [PMID 23724009, 33167477]; aristolochic acid A [PMID 33212167]; benzo[a]pyrene [PMID 20064835, 27901495]; benzo[e]pyrene [PMID 30157460]; chromium(6+) [PMID 30690063]; cisplatin [PMID 27594783]; copper(II) sulfate [PMID 19549813]; cyclosporin A [PMID 20106945]; dicrotophos [PMID 28302478]; gold molecular entity [PMID 34973136]; methapyrilene [PMID 30157460]; methylmercury chloride [PMID 28001369]; paracetamol [PMID 22230336, 26690555, 29067470, 33387578]; perfluorooctane-1-sulfonic acid [PMID 27153767]; potassium chromate [PMID 22079256, 22714537]; temozolomide [PMID 31758290]; urethane [PMID 28818685]; valproic acid [PMID 23179753, 25979313, 29154799].
LRRCC1 is affected by vorinostat [PMID 27188386].